A KEGG ortholog group

Functional classification
* KEGG Orthology (KO) > Brite Hierarchies > Protein families: signaling and cellular processes > Prokaryotic defense system
* Prokaryotic defense system > Toxin-antitoxin system (TA system) > Type VII TA system > TglT-TakA

Name of this ortholog: serine protein kinase TakA antitoxin
KEGG ortholog K28189
Symbol: takA

Genes in model organisms
* Mycobacterium tuberculosis H37Rv: Rv1044

Cross-references
* COG: COG5340

References
* Yu X et al. Characterization of a toxin-antitoxin system in Mycobacterium tuberculosis suggests neutralization by phosphorylation as the antitoxicity mechanism. Commun Biol 3:216 (2020) doi:10.1038/s42003-020-0941-1
